Xenobiotics Biodegradation and Metabolism:Caprolactam degradation in an organism that the file does not name
Subsystem of OptFlux repository model iCY1106, a genome-scale metabolic model of an organism that the file does not name. It holds 1 reaction and 5 genes.

- NADP+ + 6-Hydroxyhexanoic acid → H+ + NADPH + Adipate semialdehyde in the cytoplasm. alcohol dehydrogenase (NADP[c] +) (EC 1.1.1.2), encoded by (MA-139-187) or (MA-189-159) or (MA-139-226) or (MA-139-258) or (MA-073-100).